2-acylglycerol
==============

SwissLipids class SLM:000000355.
Abbreviation: MAG | MG
Synonyms: Monoacylglycerol
Parent class: Monoacylglycerol
Formula: C4H7O4R
SMILES: OCC(CO)OC([*])=O
ChEBI: CHEBI:17389
Lipid structures in the class: 92